hsa-miR-6509-3p
Homo sapiens, miRTarBase

Content: experimentally tested microRNA to target interactions; genes are those of the organism named

Weak evidence from HITS-CLIP, PMID 19536157 (17):
THRB, EPRS1, SYNJ2BP, PPP1R3F, PGAP4, CALN1, CYP1B1, RCAN2, PNMA8B, CHST4, MTHFD1L, ZNF490, PGK1, KRTAP21-2, LAIR1, ZNF419, MSX2

Weak evidence from HITS-CLIP, PMID 23313552 (1):
- WNK1 (WNK lysine deficient protein kinase 1)

Weak evidence from HITS-CLIP, PMID 23706177 (3):
PRRG4, TIMM10B, XIAP

Weak evidence from HITS-CLIP, PMID 23824327 (31):
LRAT SMN2 ZCCHC2 CHD4 INO80C GYS2 ZNF275 JMY ERCC1 ZNF429 NOS1AP SPTA1 ARFIP2 ATXN3 REPS1 TNFRSF13B CDKN2AIP METTL16 RPLP1 RPAP2 ZPR1 LIPG B4GALNT3 GDF7 COX19
GJD3 SMCR8 SYVN1 TAB1 TRAFD1 SMN1

Weak evidence from HITS-CLIP, PMID 24906430 (1):
- GRAMD1B (GRAM domain containing 1B)

Weak evidence from HITS-CLIP, PMID 27418678 (3):
ATXN2, BASP1, TIAM2

Weak evidence from PAR-CLIP, PMID 20371350 (6):
- DMRT2 (doublesex and mab-3 related transcription factor 2)
- MIER3 (MIER family member 3)
- MYO1C (myosin IC)
- PPP3CB (protein phosphatase 3 catalytic subunit beta)
- RABGEF1 (RAB guanine nucleotide exchange factor 1)
- SURF6 (surfeit 6)

Weak evidence from PAR-CLIP, PMID 21572407 (2):
- PDCD4 (programmed cell death 4)
- COXFA4L3 (cytochrome c oxidase associated subunit FA4L3)

Weak evidence from PAR-CLIP, PMID 22012620 (9):
- ANKRD50 (ankyrin repeat domain 50)
- NOX5 (NADPH oxidase 5)
- STXBP5L (syntaxin binding protein 5L)
- TBL1XR1 (TBL1X/Y related 1)
- TRPC5 (transient receptor potential cation channel subfamily C member 5)
- TXLNG (taxilin gamma)
- UGT2A1 (UDP glucuronosyltransferase family 2 member A1 complex locus)
- UGT2A2 (UDP glucuronosyltransferase family 2 member A2)
- ZNF138 (zinc finger protein 138)

Weak evidence from PAR-CLIP, PMID 22100165 (2):
- CD248 (CD248 molecule)
- CDKL2 (cyclin dependent kinase like 2)

Weak evidence from PAR-CLIP, PMID 23592263 (10):
- ADRB1 (adrenoceptor beta 1)
- CAMK4 (calcium/calmodulin dependent protein kinase IV)
- HSPA8 (heat shock protein family A (Hsp70) member 8)
- MARCKS (myristoylated alanine rich protein kinase C substrate)
- RPRD2 (regulation of nuclear pre-mRNA domain containing 2)
- SESN3 (sestrin 3)
- TUBB2A (tubulin beta 2A class IIa)
- UBN2 (ubinuclein 2)
- VPS4A (vacuolar protein sorting 4 homolog A)
- ZFAND2B (zinc finger AN1-type containing 2B)

Weak evidence from PAR-CLIP, PMID 26701625 (3):
- REPIN1 (replication initiator 1)
- ZC3H7B (zinc finger CCCH-type containing 7B)
- SLC7A5 (solute carrier family 7 member 5)

Weak evidence from PAR-CLIP, PMID 27292025 (2):
- FAM27E2 (family with sequence similarity 27 member E2)
- HOXD9 (homeobox D9)
